MNXR96249: (R)-3-Hydroxybutanoate transport via H+ symport

Reaction: PMF [side 1] + (R)-3-hydroxybutanoate [side 1] = PMF [side 2] + (R)-3-hydroxybutanoate [side 2]
Mass and charge balanced. Transport between compartments.
Compounds:
- PMF (MNXM01; mnx:PMF), H, charge 1, SMILES [H+]
- (R)-3-hydroxybutanoate (MNXM1104965; chebi:10983), C4H7O3, charge -1, SMILES C[C@@H](O)CC(=O)[O-]

The same reaction in each source database:
- BiGG BHBt ((R)-3-Hydroxybutanoate transport via H+ symport): H+ [cytosol] + (R)-3-Hydroxybutanoate [cytosol] = H+ [extracellular] + (R)-3-Hydroxybutanoate [extracellular]
- BiGG BHBtm ((R)-3-Hydroxybutanoate mitochondrial transport via H+ symport): H+ [mitochondrion] + (R)-3-Hydroxybutanoate [mitochondrion] = H+ [cytosol] + (R)-3-Hydroxybutanoate [cytosol]
- BiGG BHBtpp (Transport of (r)-3-hydroxybutanoate [extraorganism-cytosol](passive)): H+ [cytosol] + (R)-3-Hydroxybutanoate [cytosol] = H+ [periplasm] + (R)-3-Hydroxybutanoate [periplasm]
- Rhea 71795: (R)-3-hydroxybutanoate(out) + H(+)(out) = (R)-3-hydroxybutanoate(in) + H(+)(in)
- VMH BHBt: h [extracellular] + (R)-3-hydroxybutyrate [extracellular] => h [cytosol] + (R)-3-hydroxybutyrate [cytosol]
- VMH BHBtm: h [cytosol] + (R)-3-hydroxybutyrate [cytosol] => h [mitochondrion] + (R)-3-hydroxybutyrate [mitochondrion]
